A Model of Phosphorylation SwitchProtomer A contains a high-affinity nitrate-binding site, whereas protomer B contains a relatively low-affinity binding site
Adaptive Regulation of Nitrate Transceptor NRT1.1 in Fluctuating Soil Nitrate Conditions. Mubasher Rashid, et al. iScience. 2018 Apr 27;2:41-50. PMC6135930, F8

A Model of Phosphorylation SwitchProtomer A contains a high-affinity nitrate-binding site, whereas protomer B contains a relatively low-affinity binding site. Binding of nitrate ion triggers an allosteric communication between the binding site and the T101 site in protomer A that primes the T101 site for phosphorylation and is responsible for activating the immediate downstream component of the nitrate signaling CBL9.CIPK23 complex at low nitrate concentration. In contrast, such an allosteric communication pathway is absent in protomer B. At low nitrate concentrations, nitrate ion binds only at the high-affinity site of protomer A and activates the CBL9.CIPK23 complex. At high nitrate concentrations, nitrate binds to both the sites of protomer A and protomer B and then continuously inhibits the activity of the CBL9.CIPK23 complex along the increasing gradient of nitrate.
